MNXR111709: R08130

Reaction: vitexin (MNXM732941) = 8-C-Glucosylnaringenin (MNXM92052)
Not balanced or not checked.
Compounds:
- vitexin (MNXM732941; chebi:57963), C21H19O10, charge -1, SMILES O=C1C=C(C2=CC=C(O)C=C2)OC2=C1C(O)=CC([O-])=C2[C@@H]1O[C@H](CO)[C@@H](O)[C@H](O)[C@H]1O
- 8-C-Glucosylnaringenin (MNXM92052; keggC:C16492), C21H22O10, charge 0, SMILES O=C1CC(C2=CC=C(O)C=C2)OC2=C1C(O)=CC(O)=C2[C@@H]1O[C@H](CO)[C@@H](O)[C@H](O)[C@H]1O

The same reaction in each source database:
- KEGG R08130: 8-C-Glucosylnaringenin <=> Vitexin
- ModelSEED rxn11516 (R08130): 8-C-Glucosylnaringenin = 3 H+ + Vitexin
